mmu-miR-770-3p
Mus musculus, miRTarBase

Content: experimentally tested microRNA to target interactions; genes are those of the organism named

Weak evidence from HITS-CLIP, PMID 21258322 (3):
- Syt7 (synaptotagmin VII)
- 2510002D24Rik (RIKEN cDNA 2510002D24 gene)
- Zfp941 (zinc finger protein 941)

Weak evidence from HITS-CLIP, PMID 23142080 (2):
Cd8b1 Tmem176b

Weak evidence from HITS-CLIP, PMID 25083871 (1):
- Pctp (phosphatidylcholine transfer protein)
